epoxide hydrolase 3
KEGG ortholog K22368
Symbol: EPHX3
EC: 3.3.2.10

Pathways:
* Cornified envelope formation (map04382)
* Chemical carcinogenesis - receptor activation (map05207)
* Chemical carcinogenesis - reactive oxygen species (map05208)

Functional classification:
* KEGG Orthology (KO) > Brite Hierarchies > Protein families: metabolism > Peptidases and inhibitors
* Enzymes > 3. Hydrolases > 3.3  Acting on ether bonds > 3.3.2  Ether hydrolases > 3.3.2.10  soluble epoxide hydrolase
* Peptidases and inhibitors > Serine peptidases > Family S33

Genes in model organisms:
* Homo sapiens (human): EPHX3
* Mus musculus (house mouse): Ephx3
* Rattus norvegicus (rat): Ephx3

Cross-references:
* GO: 0004301

References:
* Decker M et al. EH3 (ABHD9): the first member of a new epoxide hydrolase family with high activity for fatty acid epoxides. J Lipid Res 53:2038-45 (2012) doi:10.1194/jlr.M024448
